EC 2.1.1.54: deoxycytidylate C-methyltransferase (BRENDA)
Reaction: 5,10-methylenetetrahydrofolate + dCMP = dihydrofolate + deoxy-5-methylcytidylate
Class: Transferases > Transferring one-carbon groups > Methyltransferases
Synonyms: dCMP methyltransferase, deoxycytidylate methyltransferase, methyltransferase, deoxycytidylate

Protein in Xanthomonas oryzae: phage Xp12-infected [Kuo 1976, Wang 1982, Feng 1978]
Natural substrates and products in Xanthomonas oryzae: 5,10-methylenetetrahydrofolate + dCMP -> dihydrofolate + deoxy-5-methylcytidylate [Kuo 1976]
Substrates and products in Xanthomonas oryzae: dCMP is methylated by formaldehyde in the presence of tetrahydrofolate [Kuo 1976, Wang 1982]; 5,10-methylenetetrahydrofolate + dCMP -> dihydrofolate + deoxy-5-methylcytidylate [Wang 1982, Feng 1978]; 5,10-methylenetetrahydrofolate + CMP -> dihydrofolate + 5-methylcytidylate [Feng 1978]; 5,10-methylenetetrahydrofolate + CTP -> dihydrofolate + 5-methylcytidine 5'-triphosphate (low activity) [Feng 1978]; 5,10-methylenetetrahydrofolate + dCTP -> dihydrofolate + deoxy-5-methylcytidine 5'-triphosphate (low activity) [Feng 1978]
Metals and ions in Xanthomonas oryzae: Mg2+ (required) [Kuo 1976]; Ca2+ (25 mM, slight stimulation) [Feng 1978]; Cu2+ (below 1 mM, stimulation) [Feng 1978]; K+ (150 mM, stimulation) [Feng 1978]; Mg2+ (stimulates below 25 mM) [Feng 1978]; Mn2+ (has a similar effect in stimulation but not as strong as Mg2+) [Feng 1978]; among the buffers tested, 6-morpholinoethane sulfonate/Mg2+ is the best [Feng 1978]; Zn2+ (below 1 mM, stimulation) [Feng 1978]
Inhibitors (-) in Xanthomonas oryzae: Cu2+ (above 1 mM) [Feng 1978]; Mg2+ (above 50 mM) [Feng 1978]; Zn2+ (above 1 mM) [Feng 1978]
KM in Xanthomonas oryzae: 0.0313 mM for dCMP [Feng 1978]; 0.0714 mM for 5,10-methylenetetrahydrofolate [Feng 1978]
Specific activity in Xanthomonas oryzae: 0.11 µmol/min/mg [Feng 1978]
pH optimum in Xanthomonas oryzae: 6 [Feng 1978]
Temperature optimum in Xanthomonas oryzae: 30 °C (assay at) [Feng 1978]
Thermal stability in Xanthomonas oryzae: 50 °C (3 min, 90% loss of activity) [Feng 1978]; 70 °C (3 min, complete loss of activity) [Feng 1978]
Storage in Xanthomonas oryzae: 4°C, stable for at least 2 weeks [Kuo 1976]
Purification in Xanthomonas oryzae: phage Xp12-infected, partial [Feng 1978]

References:
[Kuo 1976] Kuo, T.T.; Tu, J. Enzymatic synthesis of deoxy-5-methyl-cytidylic acid replacing deoxycytidylic acid in Xanthomonas oryzae phage Xp12 DNA (1976), Nature, 263, 615.
[Wang 1982] Wang, R.Y.H.; Huang, L.H.; Ehrlich, M. Enzymatic conversion of deoxycytidine 5-monophosphate to 5-methyldeoxycytidine 5-triphosphate (1982), Anal. Biochem., 122, 89-93.
[Feng 1978] Feng, T.Y.; Tu, J.; Kuo, T.T. Characterization of deoxycytidylate methyltransferase in Xanthomonas oryzae infected with bacteriophage Xp12 (1978), Eur. J. Biochem., 87, 29-36.